3-acetyldeoxynivalenol
Neogale vison, Comparative Toxicogenomics Database, MeSH C043247

3-acetyldeoxynivalenol results in increased expression of protein:
- PYY (PMID 37286030)

Effects on cell and tissue processes:
- 3-acetyldeoxynivalenol affects serotonin metabolic process, in Plasma (PMID 37286030)
- [3-acetyldeoxynivalenol affects serotonin metabolic process] which results in increased abundance of Serotonin, in Plasma (PMID 37286030)
